# glycine betaine biosynthesis I (Gram-negative bacteria) (BETSYN-PWY)

Organism: Pseudomonas aeruginosa PAO1
Source: PAMDB

## Proteins
Choline dehydrogenase (betA, PA5372); Betaine aldehyde dehydrogenase (betB, PA5373)

## Metabolites
H2O; NAD+; H+; glycine+betaine; NADH; choline; betaine+aldehyde